AraC family transcriptional regulator, transcriptional activator for feuABC-ybbA operon
KEGG ortholog K21701
Symbol: btr

[Functional classification]
- KEGG Orthology (KO) > Brite Hierarchies > Protein families: genetic information processing > Transcription factors
- Transcription factors > Prokaryotic type > Helix-turn-helix > AraC family

[Genes in model organisms]
- Bacillus subtilis subsp. subtilis 168: ybbB

[Cross-references]
- COG: COG2207 COG0614

[References]
- Gaballa A and Helmann JD. Substrate induction of siderophore transport in Bacillus subtilis mediated by a novel one-component regulator. Mol Microbiol 66:164-73 (2007) PMID:17725565
